Possible Homo sapiens genes, matched automatically to the figure's text: ATF4, EIF2AK3, PPP1R15A

Caption: Mechanisms of guanabenz acetate stimulation of the protein kinase RNA-like endoplasmic reticulum (ER) kinase (PERK) signaling pathway. Guanabenz acetate selectively inhibits growth arrest and DNA damage-inducible protein 34 (GADD34) and increases phosphorylation of eukaryotic initiation factor 2α (eIF2α). Phosphorylation of eIF2α leads to increased activating transcription factor 4 (ATF4), which triggers cell apoptosis and autophagy.
Paper: Guanabenz Acetate Induces Endoplasmic Reticulum Stress–Related Cell Death in Hepatocellular Carcinoma Cells. Hyo Jeong Kang, et al. J Pathol Transl Med. 2019 Mar;53(2):94-103. PMC6435987, Fig. 5
Pathway figure: Mechanisms of guanabenz acetate stimulation of the protein kinase RNA-like endoplasmic reticulum (ER) kinase (PERK) signaling pathway
